MNXR187124: reaction in the MetaNetX namespace

Reaction: H(+) + formate + bacillithiol = S-formylbacillithiol + H2O
Mass and charge balanced.
EC numbers: 3.13.1

The same reaction in each source database:
- MetaCyc RXN-18815: S-formylbacillithiol + H2O => bacillithiol + formate + H+
- ModelSEED rxn46864: H2O + S-formylbacillithiol = Formate + H+ + BSH
